SUMO1 (small ubiquitin like modifier 1)
Homo sapiens, CollecTRI2

Regulator class: candidate transcription cofactor
Content: signed links from curated resources and from text mining of abstracts (ExTRI2); counts in brackets are statements of an increase or a decrease

Activated targets (82):
- ABCC1 (ATP binding cassette subfamily C member 1 (ABCC1 blood group)): ExTRI2; PMID 35030640
- AKT1 (AKT serine/threonine kinase 1): ExTRI2; PMID 23884910
- APP (amyloid beta precursor protein): ExTRI2 (6 up, 0 down); PMID 25484073, 22975420
- ARG1 (arginase 1): ExTRI2; PMID 21059659
- ATG12 (autophagy related 12): ExTRI2; PMID 30185779
- ATG5 (autophagy related 5): ExTRI2; PMID 30185779
- ATG7 (autophagy related 7): ExTRI2; PMID 30185779
- ATP2A2 (ATPase sarcoplasmic/endoplasmic reticulum Ca2+ transporting 2): ExTRI2 (2 up, 1 down); PMID 21900893, 29421780, 24893265, 30355233
- BAX (BCL2 associated X, apoptosis regulator): ExTRI2; PMID 34195189, 21187340
- BBC3 (BCL2 binding component 3): ExTRI2; PMID 21957283
- BCL2 (BCL2 apoptosis regulator): ExTRI2; PMID 20502916
- BDNF (brain derived neurotrophic factor): ExTRI2; PMID 31702864
- CACNA1B (calcium voltage-gated channel subunit alpha1 B): ExTRI2 (2 up, 0 down); PMID 33360835
- CASP1 (caspase 1): ExTRI2; PMID 30277836
- CDK2 (cyclin dependent kinase 2): ExTRI2; PMID 30066925
- CDK6 (cyclin dependent kinase 6): ExTRI2; PMID 30066925, 24953629
- CDKN1A (cyclin dependent kinase inhibitor 1A): ExTRI2 (3 up, 3 down); PMID 22227369, 31660066, 16460827, 18025037
- CREB1 (cAMP responsive element binding protein 1): ExTRI2; PMID 31702864
- CRH (corticotropin releasing hormone): ExTRI2 (3 up, 0 down); PMID 18404132
- CRYGS (crystallin gamma S): ExTRI2; PMID 24706897
- CXCL8 (C-X-C motif chemokine ligand 8): ExTRI2; PMID 33794253, 30873037
- DLX3 (distal-less homeobox 3): ExTRI2; PMID 21268066
- DNM1L (dynamin 1L): ExTRI2; PMID 31428220, 14972687, 25118297
- DNMT1 (DNA methyltransferase 1): ExTRI2; PMID 36353938
- DPP9 (dipeptidyl peptidase 9): ExTRI2; PMID 23152501, 24223149
- EIF2A (eukaryotic translation initiation factor 2A): ExTRI2; PMID 29352251
- EIF2AK2 (eukaryotic translation initiation factor 2 alpha kinase 2): ExTRI2 (4 up, 0 down); PMID 29352251, 25074923
- ESR1 (estrogen receptor 1): ExTRI2 (2 up, 0 down); PMID 24422630, 15961505, 12529333, 19287951, 18404132
- FGF4 (fibroblast growth factor 4): ExTRI2; PMID 17097055
- FLT4 (fms related receptor tyrosine kinase 4): ExTRI2; PMID 19706680
- GATA4 (GATA binding protein 4): ExTRI2; PMID 15337742
- GCG (glucagon): ExTRI2 (3 up, 0 down); PMID 24907310
- GLI1 (GLI family zinc finger 1): ExTRI2; PMID 20711444
- HDAC1 (histone deacetylase 1): ExTRI2; PMID 29328071, 11960997
- HDAC3 (histone deacetylase 3): ExTRI2; PMID 22651256
- HNRNPA2B1 (heterogeneous nuclear ribonucleoprotein A2/B1): ExTRI2 (2 up, 0 down); PMID 19384898
- HSF2 (heat shock transcription factor 2): ExTRI2; PMID 11278381, 29180262
- IL6 (interleukin 6): ExTRI2 (3 up, 0 down); PMID 26850942, 19297320, 33794253
- INA (internexin neuronal intermediate filament protein alpha): ExTRI2; PMID 37543305
- KCNK1 (potassium two pore domain channel subfamily K member 1): ExTRI2; PMID 20498050
- LGALS1 (galectin 1): ExTRI2; PMID 20525878
- MAPK8 (mitogen-activated protein kinase 8): ExTRI2 (3 up, 1 down); PMID 15958389, 12223491
- MDM2 (MDM2 proto-oncogene): ExTRI2; PMID 17671677
- MMP1 (matrix metallopeptidase 1): ExTRI2; PMID 30562482
- MMP2 (matrix metallopeptidase 2): ExTRI2; PMID 33550530
- MMP3 (matrix metallopeptidase 3): ExTRI2; PMID 30562482
- MTF1 (metal regulatory transcription factor 1): ExTRI2; PMID 22021037
- MYC (MYC proto-oncogene, bHLH transcription factor): ExTRI2; PMID 20502916
- MYOCD (myocardin): ExTRI2; PMID 25152367, 17101795
- NFATC2 (nuclear factor of activated T cells 2): ExTRI2; PMID 15117942
- NOS1 (nitric oxide synthase 1): ExTRI2 (2 up, 0 down); PMID 21545853, 33192289, 31642335
- NR1I2 (nuclear receptor subfamily 1 group I member 2): ExTRI2 (2 up, 0 down); PMID 26549688
- NR3C1 (nuclear receptor subfamily 3 group C member 1): ExTRI2; PMID 12193561, 12144530
- NR3C2 (nuclear receptor subfamily 3 group C member 2): ExTRI2; PMID 17105732
- PAK1 (p21 (RAC1) activated kinase 1): ExTRI2; PMID 30562482
- PAX3 (paired box 3): ExTRI2; PMID 11244500
- PCNA (proliferating cell nuclear antigen): ExTRI2; PMID 30066925
- PDX1 (pancreatic and duodenal homeobox 1): ExTRI2; PMID 12488243
- PGR (progesterone receptor): ExTRI2 (2 up, 1 down); PMID 26222483, 19211567, 14500579
- PKM (pyruvate kinase M1/2): ExTRI2; PMID 29713182
- PLAGL1 (PLAG1 like zinc finger 1): ExTRI2; PMID 22227369
- PML (PML nuclear body scaffold): ExTRI2 (2 up, 0 down); PMID 9885291, 32592588, 12788062, 11877416, 17027752, 15608651, 27507651, 14672938
- POTEE (POTE ankyrin domain family member E): ExTRI2; PMID 38098337
- PTGDR (prostaglandin D2 receptor): ExTRI2; PMID 16142216
- RARA (retinoic acid receptor alpha): ExTRI2; PMID 24819975
- RB1 (RB transcriptional corepressor 1): ExTRI2; PMID 30066925
- RELA (RELA proto-oncogene, NF-kB subunit): ExTRI2 (2 up, 0 down); PMID 37730133
- RPS3 (ribosomal protein S3): ExTRI2; PMID 21968017
- SCN5A (sodium voltage-gated channel alpha subunit 5): ExTRI2; PMID 37543305
- SCN9A (sodium voltage-gated channel alpha subunit 9): ExTRI2; PMID 23836888
- SENP1 (SUMO specific peptidase 1): ExTRI2; PMID 14563852, 31281592, 27576863, 30387808
- SLC6A3 (solute carrier family 6 member 3): ExTRI2 (2 up, 0 down); PMID 30828290
- SMAD4 (SMAD family member 4): ExTRI2 (4 up, 0 down); PMID 12813045, 29256899, 12621041
- SOD1 (superoxide dismutase 1): ExTRI2 (2 up, 0 down); PMID 16828461
- SVIL (supervillin): ExTRI2; PMID 23382381
- TCF4 (transcription factor 4): ExTRI2; PMID 15831457
- TDG (thymine DNA glycosylase): ExTRI2 (2 up, 0 down); PMID 21284855, 20504299, 11889051
- TP53 (tumor protein p53): ExTRI2 (3 up, 0 down); PMID 20458745, 10562557, 35433764, 10788439, 16925948, 11877416, 18492669, 21222278 and 1 more
- TRPA1 (transient receptor potential cation channel subfamily A member 1): ExTRI2 (2 up, 0 down); PMID 37943660
- UBE2I (ubiquitin conjugating enzyme E2 I): ExTRI2; PMID 29138839, 15272016
- UNG (uracil DNA glycosylase): ExTRI2 (2 up, 0 down); PMID 19384898
- UTRN (utrophin): ExTRI2; PMID 17341580

Repressed targets (57):
- ABCB11 (ATP binding cassette subfamily B member 11): ExTRI2 (0 up, 3 down); PMID 23546875
- ANKRD1 (ankyrin repeat domain 1): ExTRI2; PMID 36908856
- APAF1 (apoptotic peptidase activating factor 1): ExTRI2; PMID 21957283
- AR (androgen receptor): ExTRI2 (0 up, 2 down); PMID 24119295, 12177000, 14981544, 16361251, 11121022
- ATXN3 (ataxin 3): ExTRI2; PMID 30460066, 23382880
- BRCA1 (BRCA1 DNA repair associated): ExTRI2; PMID 18025037
- CCND1 (cyclin D1): ExTRI2 (1 up, 1 down); PMID 16568089, 25867063
- CDKN1B (cyclin dependent kinase inhibitor 1B): ExTRI2; PMID 18025037, 26450989
- CEBPA (CCAAT enhancer binding protein alpha): ExTRI2; PMID 32363643, 30975281
- CEBPE (CCAAT enhancer binding protein epsilon): ExTRI2; PMID 12161447
- CLDN2 (claudin 2): ExTRI2; PMID 22731716
- CYBB (cytochrome b-245 beta chain): ExTRI2; PMID 21683690
- DCTN6 (dynactin subunit 6): ExTRI2; PMID 18025037
- EGR1 (early growth response 1): ExTRI2 (1 up, 1 down); PMID 21998680
- ELK4 (ETS transcription factor ELK4): ExTRI2; PMID 20637912
- ESR2 (estrogen receptor 2): ExTRI2; PMID 22586270
- EXOSC10 (exosome component 10): ExTRI2; PMID 26857222
- GADD45A (growth arrest and DNA damage inducible alpha): ExTRI2 (1 up, 1 down); PMID 18025037
- GATAD2A (GATA zinc finger domain containing 2A): ExTRI2; PMID 16738318
- GATAD2B (GATA zinc finger domain containing 2B): ExTRI2; PMID 16738318
- GFAP (glial fibrillary acidic protein): ExTRI2; PMID 23651519
- GJA1 (gap junction protein alpha 1): ExTRI2; PMID 29393359, 29956745, 36769280
- HIF1A (hypoxia inducible factor 1 subunit alpha): ExTRI2 (2 up, 2 down); PMID 25976847, 15465032, 37742924, 33537820, 26548925, 27016777
- IFNB1 (interferon beta 1): ExTRI2; PMID 22028379
- IRF1 (interferon regulatory factor 1): ExTRI2; PMID 12387893
- JUN (Jun proto-oncogene, AP-1 transcription factor subunit): ExTRI2 (0 up, 2 down); PMID 10788439, 23724166
- KCNB1 (potassium voltage-gated channel subfamily B member 1): ExTRI2; PMID 19223394
- KCNJ6 (potassium inwardly rectifying channel subfamily J member 6): ExTRI2; PMID 16199877
- LMNA (lamin A/C): ExTRI2; PMID 27270425
- MAP3K5 (mitogen-activated protein kinase kinase kinase 5): ExTRI2 (0 up, 3 down); PMID 16142216
- MB (myoglobin): ExTRI2 (1 up, 4 down); PMID 29081812, 29499069
- MECOM (MDS1 and EVI1 complex locus): ExTRI2; PMID 23770046
- MPO (myeloperoxidase): ExTRI2 (0 up, 8 down); PMID 28135312, 29081812, 31891617, 29499069
- MYB (MYB proto-oncogene, transcription factor): ExTRI2 (1 up, 1 down); PMID 12631292, 11779867
- NANOG (Nanog homeobox): ExTRI2; PMID 22745796
- NOS2 (nitric oxide synthase 2): ExTRI2; PMID 19323834
- NOX5 (NADPH oxidase 5): ExTRI2; PMID 21527745
- NPPA (natriuretic peptide A): ExTRI2; PMID 36908856
- NPPB (natriuretic peptide B): ExTRI2 (0 up, 2 down); PMID 23226341, 36908856
- NR1H3 (nuclear receptor subfamily 1 group H member 3): ExTRI2; PMID 23639777
- PER2 (period circadian regulator 2): ExTRI2; PMID 34257372
- POU5F1 (POU class 5 homeobox 1): ExTRI2 (1 up, 1 down); PMID 17525163, 23002208
- PPARG (peroxisome proliferator activated receptor gamma): ExTRI2 (1 up, 1 down); PMID 22651256, 15123625, 23270804, 15507114
- PPARGC1A (PPARG coactivator 1 alpha): ExTRI2; PMID 25446185, 27086851
- PRDX6 (peroxiredoxin 6): ExTRI2 (1 up, 2 down); PMID 28055018, 24910119
- PTGS2 (prostaglandin-endoperoxide synthase 2): ExTRI2 (1 up, 1 down); PMID 16397300, 29242151
- RAC1 (Rac family small GTPase 1): ExTRI2 (1 up, 1 down); PMID 30562482, 31578236
- RORA (RAR related orphan receptor A): ExTRI2; PMID 24119295, 19041634
- SAFB (scaffold attachment factor B): ExTRI2; PMID 21527249
- SNCA (synuclein alpha): ExTRI2 (0 up, 2 down); PMID 36974517, 30197588
- SP1 (Sp1 transcription factor): ExTRI2 (1 up, 1 down); PMID 24706897, 24910119
- SP3 (Sp3 transcription factor): ExTRI2; PMID 12419227, 16781829
- STARD7 (StAR related lipid transfer domain containing 7): ExTRI2 (0 up, 3 down); PMID 37191369
- TBX22 (T-box transcription factor 22): ExTRI2; PMID 17846996
- TNF (tumor necrosis factor): ExTRI2 (2 up, 3 down); PMID 26850942, 37520526, 22651256, 33794253
- TRIB3 (tribbles pseudokinase 3): ExTRI2; PMID 31578236
- VWC2 (von Willebrand factor C domain containing 2): ExTRI2 (0 up, 2 down); PMID 36353938

Targets with no sign in the literature, given a positive sign by the database's default rules (140):
- HERC2 (HECT and RLD domain containing E3 ubiquitin protein ligase 2): ExTRI2; PMID 22508508
- CCAR2 (cell cycle and apoptosis regulator 2): ExTRI2; PMID 37683133
- CPAP (centrosome assembly and centriole elongation protein): ExTRI2; PMID 32710938
- KEAP1 (kelch like ECH associated protein 1): ExTRI2; PMID 37660919
- ZMYM2 (zinc finger MYM-type containing 2): ExTRI2; PMID 17027752
- PPL (periplakin): ExTRI2; PMID 30516430
- MBD4 (methyl-CpG binding domain 4, DNA glycosylase): ExTRI2; PMID 31476572
- ZNF410 (zinc finger protein 410): ExTRI2; PMID 12370286
- SNORA73A (small nucleolar RNA, H/ACA box 73A): ExTRI2; PMID 11877416
- AHRR (aryl hydrocarbon receptor repressor): ExTRI2; PMID 19251700
- SLC2A4 (solute carrier family 2 member 4): ExTRI2; PMID 10655495
- TP53I3 (tumor protein p53 inducible protein 3): ExTRI2; PMID 21187340
- PIKFYVE (phosphoinositide kinase, FYVE-type zinc finger containing): ExTRI2; PMID 23994136, 26157143
- SLC51B (SLC51 subunit beta): ExTRI2; PMID 23546875
- ACSL4 (acyl-CoA synthetase long chain family member 4): ExTRI2; PMID 38186303
- NACA2 (nascent polypeptide associated complex subunit alpha 2): ExTRI2; PMID 24375853
- TCF21 (transcription factor 21): ExTRI2; PMID 27028856
- ATXN1 (ataxin 1): ExTRI2; PMID 15824120
- ARHGDIA (Rho GDP dissociation inhibitor alpha): ExTRI2; PMID 33891248
- VIM (vimentin): ExTRI2; PMID 21317457
- ZBTB16 (zinc finger and BTB domain containing 16): ExTRI2; PMID 18348865, 25178676
- FEN1 (flap structure-specific endonuclease 1): ExTRI2; PMID 30184152
- SART1 (spliceosome associated factor 1, recruiter of U4/U6.U5 tri-snRNP): ExTRI2; PMID 20346425
- TYMS (thymidylate synthetase): ExTRI2; PMID 18067453
- HBG2 (hemoglobin subunit gamma 2): ExTRI2; PMID 29081812
- NDRG2 (NDRG family member 2): ExTRI2; PMID 27072586
- RNF168 (ring finger protein 168): ExTRI2; PMID 22508508
- HIPK2 (homeodomain interacting protein kinase 2): ExTRI2; PMID 10535925, 15766567, 15958389, 16253240
- TRIM33 (tripartite motif containing 33): ExTRI2; PMID 23213215
- AGO2 (argonaute RISC catalytic component 2): ExTRI2; PMID 25036361
- PTEN (phosphatase and tensin homolog): ExTRI2; PMID 22713753
- NOL3 (nucleolar protein 3): ExTRI2; PMID 24089016
- TOPORS (TOP1 binding arginine/serine rich protein, E3 ubiquitin ligase): ExTRI2; PMID 14516784
- TSC22D3 (TSC22 domain family member 3): ExTRI2; PMID 20671745
- GRM7 (glutamate metabotropic receptor 7): ExTRI2; PMID 21255632
- IFIH1 (interferon induced with helicase C domain 1): ExTRI2; PMID 21156324
- MAP2K1 (mitogen-activated protein kinase kinase 1): ExTRI2; PMID 28224114
- PIAS2 (protein inhibitor of activated STAT 2): ExTRI2; PMID 27626674
- NUMA1 (nuclear mitotic apparatus protein 1): ExTRI2; PMID 24309115
- VHL (von Hippel-Lindau tumor suppressor): ExTRI2; PMID 26037477
- SKIL (SKI like proto-oncogene): ExTRI2; PMID 17202138
- UBE2K (ubiquitin conjugating enzyme E2 K): ExTRI2; PMID 15723079
- FOXP2 (forkhead box P2): ExTRI2; PMID 26212494
- NR1H4 (nuclear receptor subfamily 1 group H member 4): ExTRI2; PMID 23546875
- MORC2 (MORC family CW-type zinc finger 2): ExTRI2; PMID 36793866
- ATF6 (activating transcription factor 6): ExTRI2; PMID 29061306
- DAD1 (defender against cell death 1): ExTRI2; PMID 18710513
- MEN1 (menin 1): ExTRI2; PMID 23359867
- SALL1 (spalt like transcription factor 1): ExTRI2; PMID 12200128
- SIRT1 (sirtuin 1): ExTRI2; PMID 36086802, 29115559
- BCL11B (BCL11 transcription factor B): ExTRI2; PMID 23213215
- MMP13 (matrix metallopeptidase 13): ExTRI2; PMID 23724166
- SP100 (SP100 nuclear body protein): ExTRI2; PMID 11792325, 10212234
- RXRA (retinoid X receptor alpha): ExTRI2; PMID 16912044
- PLAG1 (PLAG1 zinc finger): ExTRI2; PMID 15208321
- SP140 (SP140 nuclear body protein): ExTRI2; PMID 30465816
- SIRT3 (sirtuin 3): ExTRI2; PMID 34019931
- RIGI (RNA sensor RIG-I): ExTRI2; PMID 21203974
- NFKBIA (NFKB inhibitor alpha): ExTRI2; PMID 9885291, 10788439
- UIMC1 (ubiquitin interaction motif containing 1): ExTRI2; PMID 17698038
- RPL11 (ribosomal protein L11): ExTRI2; PMID 30024791
- SENP2 (SUMO specific peptidase 2): ExTRI2; PMID 11489887
- VDR (vitamin D receptor): ExTRI2; PMID 24586832
- DGCR8 (DGCR8 microprocessor complex subunit): ExTRI2; PMID 26202964
- SMCHD1 (structural maintenance of chromosomes flexible hinge domain containing 1): ExTRI2; PMID 23213215
- PKD2 (polycystin 2, transient receptor potential cation channel): ExTRI2; PMID 31822608
- SLC51A (solute carrier family 51 member A): ExTRI2; PMID 23546875
- CEBPB (CCAAT enhancer binding protein beta): ExTRI2; PMID 35002525
- SNAI1 (snail family transcriptional repressor 1): ExTRI2; PMID 32483411
- SRF (serum response factor): ExTRI2; PMID 12788062
- IVNS1ABP (influenza virus NS1A binding protein): ExTRI2; PMID 21047957
- PAF1 (PAF1 component of Paf1/RNA polymerase II complex): ExTRI2; PMID 34570619
- METTL3 (methyltransferase 3, N6-adenosine-methyltransferase complex catalytic subunit): ExTRI2; PMID 35030640, 29506078, 32483411
- HDAC2 (histone deacetylase 2): ExTRI2; PMID 27246205
- ZNF521 (zinc finger protein 521): ExTRI2; PMID 31916512
- ANXA6 (annexin A6): ExTRI2; PMID 37528485
- PES1 (pescadillo ribosomal biogenesis factor 1): ExTRI2; PMID 27409667
- RANBP2 (RAN binding protein 2): ExTRI2; PMID 27626674, 32393512, 15608651
- PTBP2 (polypyrimidine tract binding protein 2): ExTRI2; PMID 24286314
- CASP7 (caspase 7): ExTRI2; PMID 16378684
- PRKAA2 (protein kinase AMP-activated catalytic subunit alpha 2): ExTRI2; PMID 26212320
- STAT1 (signal transducer and activator of transcription 1): ExTRI2; PMID 12855578
- TP63 (tumor protein p63): ExTRI2; PMID 15611636
- MVK (mevalonate kinase): ExTRI2; PMID 20167237
- ARC (activity regulated cytoskeleton associated protein): ExTRI2; PMID 24089016
- ADAR (adenosine deaminase RNA specific): ExTRI2; PMID 16120648
- NFE2L2 (NFE2 like bZIP transcription factor 2): ExTRI2; PMID 23543742
- CENPC (centromere protein C): ExTRI2; PMID 15272016
- SUMO2 (small ubiquitin like modifier 2): ExTRI2; PMID 15272016
- GCK (glucokinase): ExTRI2; PMID 31960982
- PTK2 (protein tyrosine kinase 2): ExTRI2; PMID 14500712
- IQGAP1 (IQ motif containing GTPase activating protein 1): ExTRI2; PMID 28987385
- SNURF (SNRPN upstream open reading frame): ExTRI2; PMID 15707587
- PARP1 (poly(ADP-ribose) polymerase 1): ExTRI2; PMID 19622798
- ADGRL1 (adhesion G protein-coupled receptor L1): ExTRI2; PMID 36587767
- EGFR (epidermal growth factor receptor): ExTRI2; PMID 26244656
- XPC (XPC complex subunit, DNA damage recognition and repair factor): ExTRI2; PMID 16030353, 34850104
- SMN2 (survival of motor neuron 2, centromeric): ExTRI2; PMID 24413165
- DAXX (death domain associated protein): ExTRI2; PMID 11112409, 12150977
- PTPN11 (protein tyrosine phosphatase non-receptor type 11): ExTRI2; PMID 25823821
- RAN (RAN, member RAS oncogene family): ExTRI2; PMID 26642330
- PROX1 (prospero homeobox 1): ExTRI2; PMID 19706680, 18948102
- DEK (DEK proto-oncogene): ExTRI2; PMID 18710513
- BACE1 (beta-secretase 1): ExTRI2; PMID 22975420, 24824215
- FHIT (fragile histidine triad diadenosine triphosphatase): ExTRI2; PMID 15246872
- PLK1 (polo like kinase 1): ExTRI2; PMID 29166606
- HOXA10 (homeobox A10): ExTRI2; PMID 29018572
- ZBTB20 (zinc finger and BTB domain containing 20): ExTRI2; PMID 23213215
- IGF1R (insulin like growth factor 1 receptor): ExTRI2; PMID 30078228, 25448401
- TOP2A (DNA topoisomerase II alpha): ExTRI2; PMID 25118297, 10862613
- ARNT (aryl hydrocarbon receptor nuclear translocator): ExTRI2; PMID 12354770
- DNMT3A (DNA methyltransferase 3 alpha): ExTRI2; PMID 14752048
- CHFR (checkpoint with forkhead and ring finger domains): ExTRI2; PMID 23131550
- TUBA1B (tubulin alpha 1b): ExTRI2; PMID 20502916
- PSME3 (proteasome activator subunit 3): ExTRI2; PMID 21445096
- WT1 (WT1 transcription factor): ExTRI2; PMID 15520190
- ING2 (inhibitor of growth family member 2): ExTRI2; PMID 20676127
- GPS2 (G protein pathway suppressor 2): ExTRI2; PMID 24943844
- SLC2A1 (solute carrier family 2 member 1): ExTRI2; PMID 10655495
- PTBP1 (polypyrimidine tract binding protein 1): ExTRI2; PMID 24286314
- HSF1 (heat shock transcription factor 1): ExTRI2; PMID 11514557, 12665592
- TRIM5 (tripartite motif containing 5): ExTRI2; PMID 25880753
- ZHX1 (zinc fingers and homeoboxes 1): ExTRI2; PMID 23686912
- IRF3 (interferon regulatory factor 3): ExTRI2; PMID 18635538
- HNF1B (HNF1 homeobox B): ExTRI2; PMID 37961802
- REG4 (regenerating family member 4): ExTRI2; PMID 21616059
- GLA (galactosidase alpha): ExTRI2; PMID 25550698
- DHFR (dihydrofolate reductase): ExTRI2; PMID 18067453, 16735515
- KCNJ13 (potassium inwardly rectifying channel subfamily J member 13): ExTRI2; PMID 35633059
- FAS (Fas cell surface death receptor): ExTRI2; PMID 10068040
- FOXM1 (forkhead box M1): ExTRI2; PMID 24362530
- PRDM1 (PR/SET domain 1): ExTRI2; PMID 22555612, 21722636
- HEATR6 (HEAT repeat containing 6): ExTRI2; PMID 22283414
- RANGAP1 (Ran GTPase activating protein 1): ExTRI2; PMID 11854305, 10692421, 9885291, 25118297, 9442102, 19285941, 9920803, 9456312 and 1 more
- CBX5 (chromobox 5): ExTRI2; PMID 21317888
- ZNF146 (zinc finger protein 146): ExTRI2; PMID 15881673
- EIF4E (eukaryotic translation initiation factor 4E): ExTRI2; PMID 20224576
- VSX1 (visual system homeobox 1): ExTRI2; PMID 11331779
- NISCH (nischarin): ExTRI2; PMID 22194619
- MYLIP (myosin regulatory light chain interacting protein): ExTRI2; PMID 33154164
